Organism: Salmonella gallinarum (strain 287/91 / NCTC 13346)

Sub-pathway: (S)-tetrahydrodipicolinate from L-aspartate
Step 4 of 4: 4-hydroxy-tetrahydrodipicolinate reductase, gene dapB (SG0068), UniProt B5RG99, EC 1.17.1.8
  (S)-2,3,4,5-tetrahydrodipicolinate + NAD(+) + H2O = (2S,4S)-4-hydroxy-2,3,4,5-tetrahydrodipicolinate + NADH + H(+) [RHEA:35323]
  (S)-2,3,4,5-tetrahydrodipicolinate + NADP(+) + H2O = (2S,4S)-4-hydroxy-2,3,4,5-tetrahydrodipicolinate + NADPH + H(+) [RHEA:35331]
  Location: Cytoplasm
  Function: Catalyzes the conversion of 4-hydroxy-tetrahydrodipicolinate (HTPA) to tetrahydrodipicolinate.
  Evidence for the pathway: by sequence model

Sub-pathway: LL-2,6-diaminopimelate from (S)-tetrahydrodipicolinate (succinylase route)
Step 1 of 3: 2,3,4,5-tetrahydropyridine-2,6-dicarboxylate N-succinyltransferase, gene dapD (SG0217), UniProt B5RHF1, EC 2.3.1.117
  (S)-2,3,4,5-tetrahydrodipicolinate + succinyl-CoA + H2O = (S)-2-succinylamino-6-oxoheptanedioate + CoA [RHEA:17325]
  Location: Cytoplasm
  Evidence for the pathway: by sequence model
Step 3 of 3: Succinyl-diaminopimelate desuccinylase, gene dapE (SG2513), UniProt B5RCV3, EC 3.5.1.18
  N-succinyl-(2S,6S)-2,6-diaminopimelate + H2O = (2S,6S)-2,6-diaminopimelate + succinate [RHEA:22608]
  Cofactors: Zn(2+), Co(2+)
  Function: Catalyzes the hydrolysis of N-succinyl-L,L-diaminopimelic acid (SDAP), forming succinate and LL-2,6-diaminopimelate (DAP), an intermediate involved in the bacterial biosynthesis of lysine and meso-diaminopimelic acid, an essential component of bacterial cell walls.
  Evidence for the pathway: by sequence model

Pathway: L-lysine biosynthesis via DAP pathway (amino-acid biosynthesis) in Salmonella gallinarum (strain 287/91 / NCTC 13346).
